# Chlorpropamide (JP18/USP/INN)
KEGG drug D00271
Also called: Diabinese (TN)

Properties
  Formula: C10H13ClN2O3S
  Exact mass: 276.0335
  Mol weight: 276.74

Efficacy
  Antidiabetic, Hypoglycemic, Sulfonylurea receptor agonist

Diseases
  Type 2 diabetes mellitus

Targets
  ABCC8(SUR1)/KCNJ11(KIR6.2)

Pathways of the targets
  ABC transporters (hsa02010)
  Insulin secretion (hsa04911)
  Type II diabetes mellitus (hsa04930)

Class
  Antidiabetic agent
  DG01508  Sulfonylurea receptor agonist
  DG01734  Sulfonylurea
  DG02044  Hypoglycemic agent
  DG01734  Sulfonylurea

Classification
  Anatomical Therapeutic Chemical (ATC) classification > A ALIMENTARY TRACT AND METABOLISM > A10 DRUGS USED IN DIABETES > A10B BLOOD GLUCOSE LOWERING DRUGS, EXCL. INSULINS > A10BB Sulfonylureas > A10BB02 Chlorpropamide
  Drug groups > Antidiabetic agent > DG01508  Sulfonylurea receptor agonist > DG01734  Sulfonylurea
  Drug groups > Antidiabetic agent > DG02044  Hypoglycemic agent > DG01734  Sulfonylurea
  Target-based classification of drugs > Transporters > ABC transporters > ABCC subfamily > ABCC8(SUR1)/KCNJ11(KIR6.2)
  Drugs listed in the Japanese Pharmacopoeia > Chemicals
  Pharmacogenomic biomarkers [br08341.html] > Polymorphisms and mutations affecting drug response

Comment
  Sulfonylurea
  ATC code: A10BB02

Cross-references
  CAS: 94-20-2
  PubChem: 7847337
  LigandBox: D00271
  NIKKAJI: J3.944F
